Curated chemical-gene interactions, Comparative Toxicogenomics Database
Organism: Homo sapiens

The compound results in decreased expression of mRNA:
- FURIN, HAMP, HJV, TFR2 (PMID 25633564)

The compound results in increased expression of mRNA:
- BMPR1B, BMPR2 (PMID 25633564)

The compound results in decreased secretion of protein modified form:
- HAMP (PMID 25633564)

The compound results in decreased expression of protein:
- TFR2 (PMID 25633564)

Interactions in context:
- the compound inhibits the reaction [BMP6 protein results in increased expression of HAMP mRNA] (PMID 25633564)
- the compound inhibits the reaction [BMP6 protein results in increased secretion of HAMP protein modified form] (PMID 25633564)

Compound: 9-chloro-2-(2-furyl)-(1,2,4)triazolo(1,5-c)quinazolin-5-imine (MeSH C052410)
